Organism: Petrotoga mobilis SJ95
Source: RegPrecise 3
Regulator type: RNA regulatory element
Size: 8 genes in 1 operons
Method: comparative genomics reconstruction; positions are relative to the first gene's start codon

Regulated operons:
Operon asd-lysA-dapA-dapB-dapD-lysC-argD-dapL
  Element: TATTTAAAGCGGAGG... at -253 (score 101.2)
  asd (Pmob_1226): Aspartate-semialdehyde dehydrogenase (EC 1.2.1.11)
  lysA (Pmob_1225): Diaminopimelate decarboxylase (EC 4.1.1.20)
  dapA (Pmob_1224): Dihydrodipicolinate synthase (EC 4.2.1.52)
  dapB (Pmob_1223): Dihydrodipicolinate reductase (EC 1.3.1.26)
  dapD (Pmob_1222): 2,3,4,5-tetrahydropyridine-2,6-dicarboxylate N-acetyltransferase (EC 2.3.1.89)
  lysC (Pmob_1221): Aspartokinase (EC 2.7.2.4)
  argD (Pmob_1220): Acetylornithine aminotransferase (EC 2.6.1.11)
  dapL (Pmob_1219): N-acetyl-L,L-diaminopimelate deacetylase (EC 3.5.1.47)

Regulon: Lysine regulon
Biological process: Lysine biosynthesis
Effector: Lysine
Regulator family: RF00168
Regulog: Lysine - Thermotogales
